TRAMP complex variant 4-1
Organism: Saccharomyces cerevisiae S288C
Complex Portal accession: CPX-1678
Also called: Trf4/5–Air1/2–Mtr4 polyadenylation complex; TRAMP complex; TRF4 complex; TRAMP4 complex

Recognises and bind to pre-ribosomal RNA and snoRNAs leading to their rapid degradation by the nuclear exosome (CPX-599). Adds a short oligo(A) tail to the RNA which is assumed to make it a better substrate for 3'-end degradation. There is evidence that the various TRAMP complexes (CPX-1678, CPX-1679, CPX-1680) exhibit some substrate specificity.

Properties: MTR4 contains a distinctive arch domain (IPR025696) consisting of a beta-barrel stalk inserted into a DExH core. The arch domain is specifically bound by ribosomal biogenesis factors carrying an arch-interacting motif (AIM), enabling direct MTR4 recruitment to pre-ribosomal RNAs. When bound to the exosome, MTR4 is positioned at the entrance to the central lumen enabling RNAs to pass through its helicase domain directly into the exosome.

Gene Ontology: RNA helicase activity (GO:0003724); TRAMP complex (GO:0031499); RNA binding (GO:0003723); RNA fragment catabolic process (GO:0000292); 5'-3' RNA polymerase activity (GO:0034062)

Components:
1. AIR1 (Protein AIR1, UniProt P40507)
2. HUL4 (Probable E3 ubiquitin-protein ligase HUL4, UniProt P40985)
3. MTR4 (ATP-dependent RNA helicase DOB1, UniProt P47047)
4. PAP2 (Poly(A) RNA polymerase protein 2, UniProt P53632)

EC: 2.7.7.19, 2.3.2.26, 3.6.4.13
Rhea reactions: RHEA:11332, RHEA:13065
Evidence: physical interaction evidence used in manual assertion (ECO:0000353); intact:EBI-2209909
References: PMID 18657638, PMID 25175027, PMID 32561742